Organism: Homo sapiens

Ligands in cell-cell communication lists:
1. C3 (Complement C3): listed by Baccin 2019 (via LIANA), CellChatDB (via LIANA), CellChatDB v2, CellPhoneDB (via LIANA), CellPhoneDB v5, CellTalkDB, Cellinker (via LIANA), ConnectomeDB2025, EMBRACE (via LIANA), Guide to Pharmacology (via LIANA), HPMR (via LIANA), ICELLNET (via LIANA), ICELLNET v2, LIANA consensus, LRdb, NicheNet v1, NicheNet v2, OmniPath ligrecextra, Pavlicev 2017, Ramilowski 2015, Raredon 2019, connectomeDB2020, iTALK; COMPLEMENT signalling; secreted signaling; KEGG: hsa04080; Signaling by Complement; ligand-receptor; Innate immune: Complement; secreted ligand; literature supported; stimulation; Complement; PMID 8702752, 11342658, 20527893, 9476119, 8765043, 37852260, 37169960
2. C4A (Complement C4-A): listed by Baccin 2019 (via LIANA), CellChatDB (via LIANA), CellChatDB v2, CellTalkDB, Cellinker (via LIANA), ConnectomeDB2025, LIANA consensus, LRdb, NicheNet v2, OmniPath ligrecextra, Ramilowski 2015, connectomeDB2020, iTALK; COMPLEMENT signalling; secreted signaling; secreted ligand; literature supported; PMID 16234578, 9725198
3. C5 (Complement C5): listed by NicheNet v1, Pavlicev 2017; predicted
4. AGT (Angiotensinogen): listed by NicheNet v1; predicted
5. ANXA1 (Annexin A1): listed by NicheNet v1; predicted
6. APLN (Apelin): listed by NicheNet v1; predicted
7. APP (Amyloid-beta precursor protein): listed by NicheNet v1; predicted
8. CCL19 (C-C motif chemokine 19): listed by NicheNet v1; predicted
9. CCL20 (C-C motif chemokine 20): listed by NicheNet v1; predicted
10. CCL21 (C-C motif chemokine 21): listed by NicheNet v1; predicted
11. CCL25 (C-C motif chemokine 25): listed by NicheNet v1; predicted
12. CCL27 (C-C motif chemokine 27): listed by NicheNet v1; predicted
13. CCL28 (C-C motif chemokine 28): listed by NicheNet v1; predicted
14. CCL5 (C-C motif chemokine 5): listed by NicheNet v1; predicted
15. CORT (Cortistatin): listed by NicheNet v1; predicted
16. CXCL10 (C-X-C motif chemokine 10): listed by NicheNet v1; predicted
17. CXCL11 (C-X-C motif chemokine 11): listed by NicheNet v1; predicted
18. CXCL12 (Stromal cell-derived factor 1): listed by NicheNet v1; predicted
19. CXCL13 (C-X-C motif chemokine 13): listed by NicheNet v1; predicted
20. CXCL16 (C-X-C motif chemokine 16): listed by NicheNet v1; predicted
21. CXCL2 (C-X-C motif chemokine 2): listed by NicheNet v1; predicted
22. CXCL3 (C-X-C motif chemokine 3): listed by NicheNet v1; predicted
23. CXCL5 (C-X-C motif chemokine 5): listed by NicheNet v1; predicted
24. CXCL6 (C-X-C motif chemokine 6): listed by NicheNet v1; predicted
25. CXCL9 (C-X-C motif chemokine 9): listed by NicheNet v1; predicted
26. GAL (Galanin peptides): listed by NicheNet v1; predicted
27. HEBP1 (Heme-binding protein 1): listed by NicheNet v1; predicted
28. INSL5 (Insulin-like peptide INSL5): listed by NicheNet v1; predicted
29. KNG1 (Kininogen-1): listed by NicheNet v1; predicted
30. NMS (Neuromedin-S): listed by NicheNet v1; predicted
31. NMU (Neuromedin-U): listed by NicheNet v1; predicted
32. NPB (Neuropeptide B): listed by NicheNet v1; predicted
33. NPW (Neuropeptide W): listed by NicheNet v1; predicted
34. NPY (Pro-neuropeptide Y): listed by NicheNet v1; predicted
35. PDYN (Proenkephalin-B): listed by NicheNet v1; predicted
36. PENK (Proenkephalin-A): listed by NicheNet v1; predicted
37. PF4 (Platelet factor 4): listed by NicheNet v1; predicted
38. PMCH (Pro-MCH): listed by NicheNet v1; predicted
39. PNOC (Prepronociceptin): listed by NicheNet v1; predicted
40. POMC (Pro-opiomelanocortin): listed by NicheNet v1; predicted
41. PPBP (Platelet basic protein): listed by NicheNet v1; predicted
42. PPY (Pancreatic polypeptide prohormone): listed by NicheNet v1; predicted
43. PYY (Peptide YY): listed by NicheNet v1; predicted
44. RLN3 (Relaxin-3): listed by NicheNet v1; predicted
45. SAA1 (Serum amyloid A-1 protein): listed by NicheNet v1; predicted
46. SST (Somatostatin): listed by NicheNet v1; predicted

Receptor: C3AR1
Protein name: C3a anaphylatoxin chemotactic receptor